glpQ, periplasmic glycerophosphodiester phosphodiesterase (Escherichia coli K-12)

Lipid-related gene in the LIPID MAPS Proteome Database (LMP007651). Gene ID 946725. UniProt P09394.

Synonyms: ECK2231; JW2233
Biophysicochemical Properties: Kinetic parameters: KM=0.28 mM for glycerophosphocholine {ECO:0000269 PubMed:2829735}; KM=0.24 mM for glycerophosphoethanolamine {ECO:0000269 PubMed:2829735}; KM=0.35 mM for glycerophosphoglycerol {ECO:0000269 PubMed:2829735}; KM=0.59 mM for glycerophosphoserine {ECO:0000269 PubMed:2829735}; KM=1.0 mM for glycerophosphoinositol {ECO:0000269 PubMed:2829735}; pH dependence: Optimum pH is 7.8. {ECO:0000269 PubMed:2829735};
Catalytic Activity: A glycerophosphodiester + H(2)O = an alcohol + sn-glycerol 3-phosphate. {ECO:0000269 PubMed:2829735}.
Cofactor: Name=Ca(2+); Xref=ChEBI:CHEBI:29108; Evidence={ECO:0000269 PubMed:2829735}; Note=Binds 1 Ca(2+) ion per subunit. {ECO:0000269 PubMed:2829735};
Function: Glycerophosphoryl diester phosphodiesterase hydrolyzes deacylated phospholipids to G3P and the corresponding alcohols.
Similarity: Belongs to the glycerophosphoryl diester phosphodiesterase family. {ECO:0000305}.
Similarity: Contains 1 GP-PDE domain. {ECO:0000305}.
Subcellular Location: Periplasm {ECO:0000269 PubMed:2829735}.
Subunit: Homodimer. {ECO:0000269 PubMed:2829735, ECO:0000269 Ref.10, ECO:0000269 Ref.9}.
KEGG pathways: Glycerophospholipid metabolism
BioCyc pathways: glycerol and glycerophosphodiester degradation; glycerol degradation I; glycerophosphodiester degradation
GO function: calcium ion binding (IDA); glycerophosphodiester phosphodiesterase activity (IDA); metal ion binding (IDA)
GO process: glycerol metabolic process (IEA); lipid metabolic process (IEA)
GO component: periplasmic space (IDA)
Domains: Glycerophosphoryl diester phosphodiesterase; PLC-like phosphodiesterase, TIM beta/alpha-barrel domain